(S)-Dihydro-orotic acid + O2 = Orotic acid + H2O2 ( Pyrimidine Nucleotides and Nucleosides metabolism )

Organism: Homo sapiens
Source: INOH (Pathway Commons 12) MI0031323

Steps:

Reaction 1: Oxidation/reduction
Inputs: O2 + (S)-Dihydro-orotic acid
Outputs: Orotic acid + H2O2
Reversible.
Location: cell
Enzyme or catalyst: DHODH
Follows, from another pathway: 5'-Orotidylic acid + Pyrophosphate = Orotic acid + D-5-Phospho-ribosyl 1-diphosphate ( Pyrimidine Nucleotides and Nucleosides metabolism ); (S)-Dihydro-orotic acid + H2O = N-Carbamoyl-L-aspartic acid ( Pyrimidine Nucleotides and Nucleosides metabolism )

Genes (1): DHODH